HTR1A-HTR1B complex

Organism: Homo sapiens

Subunits
5-hydroxytryptamine receptor 1A (HTR1A, UniProt P08908). This is one of the several different receptors for 5- hydroxytryptamine (serotonin), a biogenic hormone that functions as a neurotransmitter, a hormone, and a mitogen. The activity of this receptor is mediated by G proteins that inhibit adenylate cyclase activity
5-hydroxytryptamine receptor 1B (HTR1B, UniProt P28222). This is one of the several different receptors for 5- hydroxytryptamine (serotonin), a biogenic hormone that functions as a neurotransmitter, a hormone, and a mitogen. The activity of this receptor is mediated by G proteins that inhibit adenylate cyclase activity